PARP3 (Homo sapiens): relations recorded in Comparative Toxicogenomics Database
Gene-to-gene relations here were derived automatically, often by joining two papers through a shared chemical. They need not mean that one gene acts on the other.

PARP3 has its expression controlled by INS [PMID 28628672]; PPARA [PMID 19710929].
PARP3 is affected by 17beta-estradiol [PMID 22574217]; 3-isobutyl-1-methyl-7H-xanthine [PMID 28628672]; CGP 52608 [PMID 28238834]; Copper [PMID 30911355]; all-trans-retinoic acid [PMID 33167477]; benzo[a]pyrene [PMID 27901495]; bisphenol A [PMID 28628672, 33221593, 34947998, 36232920]; chelator [PMID 30911355]; cisplatin [PMID 27392435, 27594783]; dexamethasone [PMID 28628672]; indometacin [PMID 28628672]; pirinixic acid [PMID 19710929]; silicon dioxide [PMID 34973136]; sunitinib [PMID 31533062]; valproic acid [PMID 29154799].
PARP3 is in a complex with RORA.